Relations of Homo sapiens FOXK2 in PhosphoSitePlus, through Pathway Commons

FOXK2 has its phosphorylation controlled by CDK1 [PMID 18220336, 18452278, 19276368, 19413330, 19664995, 19690332 and 26 more]; CDK2 [PMID 18220336, 18452278, 19276368, 19413330, 19664995, 19690332 and 26 more].